Ube2o (MGI:MGI:2444266)
Organism: Mus musculus
Type: Gene Ontology causal activity model

Annotated activities:
- Ube2o has ubiquitin conjugating enzyme activity [sequence orthology: GO_REF:0000008]
- Ube2o has ubiquitin protein ligase activity [sequence orthology: GO_REF:0000008]